Curated chemical-gene interactions, Comparative Toxicogenomics Database
Organism: Canis lupus familiaris

Effects on cell and tissue processes:
- the compound inhibits the reaction [Isoproterenol results in increased regulation of heart rate], in Heart (PMID 1823214)
- the compound inhibits the reaction [Norepinephrine results in increased regulation of heart rate], in Heart (PMID 1823214)

Compound: Magnesium Sulfate (MeSH D008278)
